Causal activity model. Organism: Mus musculus.

1. protein localization to paranode region of axon
   input: Mag [PMID 15337780]; Nfasc [PMID 15337780]; Mbp [PMID 15337780]
   is causally upstream of step 2 (central nervous system myelination) [mutant phenotype: PMID 15337780]
2. central nervous system myelination
   occurs in: optic nerve [PMID 15337780]
3. activity of Mal [mutant phenotype: PMID 15337780]
   occurs in: plasma membrane raft [PMID 15337780]
   part of: protein localization to paranode region of axon [PMID 15337780]

Gene products: Mag, Mal, Mbp, Nfasc

Model: PMID:15337780-KRC